Organism: Arabidopsis thaliana
Source: AraCyc PMN 17

Reactions in order:
1. β-carotene + dioxygen => all-trans-10'-apo-β-carotenal + β-ionone (EC 1.13.11.71)
   enzyme: carotenoid-9',10'-cleaving dioxygenase, encoded by AT4G19170
   enzyme: beta-carotene 9,10-cleavage dioxygenase, encoded by CCD7 (AT2G44990); activated by methanol; evidence: PMID 22422982, 15268852, 15342640. Note: The CCD7 gene is one of nine Arabidopsis thaliana genes that encode carotenoid dioxygenases. The gene encodes a 9-cis-β-carotene 9',10'-cleavage dioxygenase that cleaves 9-cis-β-carotene between positions 10' and 9', an early reaction in the pathway leading to production of strigolactones [PMID 22422982]. As typical to genes involved in this pathway, mutants in CCD7 display a dramatic increase in lateral branching [PMID 15268852]. In an earlier work the protein was expressed in carotenoid-accumulating strains of Escherichia coli and tested in vitro with several of the most common plant carotenoids. It was reported that the recombinant protein catalyzes the specific 9'-10' cleavage of all-trans-β-carotene, producing all-trans-10'-apo-β-carotenal [PMID 15342640]. However, later work showed that the actual substrate for the enzyme is 9-cis-β-carotene [PMID 22422982]. In that work, all other β-carotene isomers, including all-trans-, 13-cis-, and 15-cis-β-carotene, were not converted. Those results were reproduced using enzymes from Arabidopsis thaliana, Oryza sativa Japonica Group and Pisum sativum [PMID 22422982].
2. all-trans-10'-apo-β-carotenal + dioxygen => β-ionone + 4,9-dimethyldodeca-2,4,6,8,10-pentaene-1,12-dial (EC 1.13.11.71)
   no enzyme is linked to this step in the database
3. all-trans-10'-apo-β-carotenal + dioxygen => 13-apo-β-carotenone + (2E,4E,6E)-4-methylocta-2,4,6-trienedial (EC 1.13.11.70)
   enzyme: beta-apo-10'-carotenal cleavage dioxygenase, encoded by MAX4 (AT4G32810); evidence: PMID 22422982, 15342640. Note: The CCD8 gene is one of nine Arabidopsis thaliana genes that encode carotenoid dioxygenases. The gene encodes a 9-cis-10'-apo-β-carotenal cleavage dioxygenase, an enzyme that catalyzes a complex oxigenation/rearrangement of 9-cis-10'-apo-β-carotenal, generating carlactone, an intermediate leading to production of strigolactones [PMID 22422982]. As typical to genes involved in this pathway, mutants in CCD8 display a dramatic increase in lateral branching [PMID 12815068]. In an earlier work the protein was co-expressed with CCD7 in carotenoid-accumulating strains of Escherichia coli. It was found that the recombinant protein catalyzed the cleavage of all-trans-10'-apo-β-carotenal (produced by CCD7) to 13-apo-β-carotenone and a C9 dialdehyde [PMID 15342640]. However, later work has shown that the in vivo substrate of the enzyme is 9-cis-10'-apo-β-carotenal, and that CCD8 alone is sufficient for conversion of this compound into a strigolactone-like compound [PMID 22422982]. It was also shown that the reaction with 9-cis-10'-apo-β-carotenal is 10-fold faster than that with all-trans-10'-apo-β-carotenal [PMID 22422982].
   follows step 1
4. all-trans-lycopene + 2 dioxygen => 4,9-dimethyldodeca-2,4,6,8,10-pentaene-1,12-dial + 2 pseudoionone
   no enzyme is linked to this step in the database
5. all-trans-lycopene + 2 dioxygen => 8',10-diapocarotene-8',10-dial + pseudoionone + geranial
   no enzyme is linked to this step in the database
6. all-trans-lycopene + 2 dioxygen => pseudoionone + 10',6-diapocarotene-10',6-dial + sulcatone
   no enzyme is linked to this step in the database
7. zeaxanthin + 2 dioxygen => crocetin dialdehyde + 2 3β-hydroxy-β-cyclocitral (EC 1.13.11.84)
   no enzyme is linked to this step in the database
8. all-trans-lycopene + 2 dioxygen => 2 sulcatone + bixin aldehyde (EC 1.13.12)
   no enzyme is linked to this step in the database
9. violaxanthin + 2 dioxygen => 2 5,6-epoxy-3-hydroxy-9-apo-β-caroten-9-one + 4,9-dimethyldodeca-2,4,6,8,10-pentaene-1,12-dial (EC 1.13.11.71)
   enzyme: violaxanthin dioxygenase, encoded by CCD1 (AT3G63520); evidence: PMID 16459333, 11316814. Note: The Arabidopsis thaliana gene CCD1 encodes a protein which was shown through heterologous expression in E. coli to have 9-cis-epoxy-carotenoid dioxygenase (NCED) activity [PMID 11316814]. The enzyme has a wide spectrum of substrates, including β-carotene, lutein, zeaxanthin, and all-trans-violaxanthin. When those compounds are used as substrates, the major reaction product detected is 4,9-dimethyldodeca-2,4,6,8,10-pentaene-1,12-dial. The enzyme did not cleave as efficiently carotenoids containing 9-cis-double or allenic bonds [PMID 11316814].
10. zeaxanthin + 2 dioxygen => 2 3-hydroxy-β-ionone + 4,9-dimethyldodeca-2,4,6,8,10-pentaene-1,12-dial (EC 1.13.11.71)
   enzyme: zeaxanthin dioxygenase, encoded by CCD1 (AT3G63520); evidence: PMID 16459333, 11316814. Note: The Arabidopsis thaliana gene CCD1 encodes a protein which was shown through heterologous expression in E. coli to have 9-cis-epoxy-carotenoid dioxygenase (NCED) activity [PMID 11316814]. The enzyme has a wide spectrum of substrates, including β-carotene, lutein, zeaxanthin, and all-trans-violaxanthin. When those compounds are used as substrates, the major reaction product detected is 4,9-dimethyldodeca-2,4,6,8,10-pentaene-1,12-dial. The enzyme did not cleave as efficiently carotenoids containing 9-cis-double or allenic bonds [PMID 11316814].
11. lutein + 2 dioxygen => 3-hydroxy-β-ionone + 3-hydroxy-9-apo-δ-caroten-9-one + 4,9-dimethyldodeca-2,4,6,8,10-pentaene-1,12-dial (EC 1.13.11.71)
   enzyme: lutein dioxygenase, encoded by CCD1 (AT3G63520); evidence: PMID 16459333, 11316814. Note: The Arabidopsis thaliana gene CCD1 encodes a protein which was shown through heterologous expression in E. coli to have 9-cis-epoxy-carotenoid dioxygenase (NCED) activity [PMID 11316814]. The enzyme has a wide spectrum of substrates, including β-carotene, lutein, zeaxanthin, and all-trans-violaxanthin. When those compounds are used as substrates, the major reaction product detected is 4,9-dimethyldodeca-2,4,6,8,10-pentaene-1,12-dial. The enzyme did not cleave as efficiently carotenoids containing 9-cis-double or allenic bonds [PMID 11316814].

Genes (4): NCED4, CCD7, CCD8, CCD1

This is the pathway carotenoid cleavage

Identifier: PWY-6806
Pathway class: Metabolic Clusters; Terpenoid Degradation
References: PMID 11316814, 19120446, 15342640, 12509521, 12829782, 11532178

Summary:
Supporting evidence for this pathway in Arabidopsis thaliana col: This pathway is on the list of Accept-If-Predicted Pathways (AIPP) generated for the COMET project, which includes pathways that are present widely throughout the plant kingdom. The AIPP list contains pathways that are automatically accepted if they are predicted for any plant species database. However, AIPP pathways are not automatically imported into databases if they are not predicted by the Pathologic program. Summary from MetaCyc: Carotenoid cleavage dioxygenases (CCD) catalyze the oxidative cleavage of C-C double-bonds in carotenoids forming apocarotenoids [PMID 16616608, 20670614]. Apocarotenoids is a diverse class of compounds that play important physiological roles. For example, vitamin A (retinol and retinal) is required for vision in animals, abscisic acid is required for seed development in plants, and many small volatile aroma compounds such as beta-ionone give the characteristic of fruits and flowers. Some CCDs recognize specific carotenoid substrates, whereas others act upon a broad range of substrates. Some cleave specific double bonds while others can cleave double bonds at different positions. So far the best characterized plant CCDs include CCD1, CCD2, CCD4, CCD7, CCD8, ZCD and LCD. CCD1 and CCD4 have been isolated from a number of plant species [PMID 11316814, 19264332, 15584954, 19120446, 18611853]. They generally show promiscuity in choice of substrates. For example, the rice CCD1, like the Arabidopsis CCD1, cleaves both linear and cyclic carotenoids at the 9,10 and 9',10' positions. In addition, the rice CCD1 also cleaves 5',6' and 7',8' double bonds in combination with cleavage at the 9,10 double bond [PMID 19120446]. The Arabidopsis CCD7 catalyzes a specific asymmetric 9,10-cleavage of beta-carotene to produce beta-ionone (C13) and 10'-apo-beta-carotenal (C27) [PMID 15342640]. 10'-apo-beta-carotenal is further cleaved by CCD8 [PMID 15342640]. ZCD from Crocus sativus is a zeaxanthin-specific CCD that cleaves 7,8(7',8') double bonds [PMID 12509521]. LCD from Bixa orellana is a lycopene-specific CCD that recognizes 5,6(5',6') double bonds [PMID 12829782]. Besides CCDs, Nine-cis-epoxy-carotenoid dioxygenases (NCEDs) is another enzyme class that catalyzes the oxidative cleavage of carotenoids. They specifically cleave the 11,12(11',12') double bond of 9-cis-violaxanthin or 9-cis-neoxanthin which leads to the synthesis of abscisic acid in plants [PMID 11532178].
